Sra1 ncRNA
Organism: Mus musculus
Type: Gene Ontology causal activity model
7/3/2024 - Sra1 ncRNA is currently part of the SRA1 feature, though it is possibe that it would be more appropriate to create a separate feature for the Sra1 lncRNA

Annotated activities:
- Sra1 acts causally upstream of or within positive regulation of transcription by RNA polymerase II [PMID 15327771]
- Sra1 acts causally upstream of or within regulation of transcription by RNA polymerase II [PMID 10199399]
- Sra1 has transcription coactivator activity [PMID 10199399, PMID 15180993, PMID 15327771]
Other statements:
- Sra1 (part of steroid hormone aporeceptor complex) [PMID 10199399]
- Sra1 (part of transcription regulator complex) [PMID 15327771]